N-acylmannosamine kinase
Rhea reaction RHEA:25253

Enzyme classification: EC 2.7.1.60, N-acylmannosamine kinase
Equation: aldehydo-N-acetyl-D-mannosamine + ATP = aldehydo-N-acetyl-D-mannosamine 6-phosphate + ADP + H(+)
Left side:
- aldehydo-N-acetyl-D-mannosamine: CHEBI:17122; formula C8H15NO6, charge 0; SMILES CC(=O)N[C@H](C=O)[C@@H](O)[C@H](O)[C@H](O)CO
- ATP [ATP(4−)]: CHEBI:30616; formula C10H12N5O13P3, charge -4; SMILES Nc1ncnc2c1ncn2[C@@H]1O[C@H](COP(=O)([O-])OP(=O)([O-])OP(=O)([O-])[O-])[C@@H](O)[C@H]1O
Right side:
- aldehydo-N-acetyl-D-mannosamine 6-phosphate [N-acetyl-D-mannosamine 6-phosphate(2−)]: CHEBI:58557; formula C8H14NO9P, charge -2; SMILES CC(=O)N[C@H](C=O)[C@@H](O)[C@H](O)[C@H](O)COP(=O)([O-])[O-]
- ADP [ADP(3−)]: CHEBI:456216; formula C10H12N5O10P2, charge -3; SMILES Nc1ncnc2c1ncn2[C@@H]1O[C@H](COP(=O)([O-])OP(=O)([O-])[O-])[C@@H](O)[C@H]1O
- H(+) [hydron]: CHEBI:15378; formula H, charge 1; SMILES [H+]
Reaction SMILES (left to right): CC(=O)N[C@H](C=O)[C@@H](O)[C@H](O)[C@H](O)CO.NC1=NC=NC2=C1N=CN2[C@@H]1O[C@H](COP(=O)([O-])OP(=O)([O-])OP(=O)([O-])[O-])[C@@H](O)[C@H]1O>>CC(=O)N[C@H](C=O)[C@@H](O)[C@H](O)[C@H](O)COP(=O)([O-])[O-].NC1=NC=NC2=C1N=CN2[C@@H]1O[C@H](COP(=O)([O-])OP(=O)([O-])[O-])[C@@H](O)[C@H]1O.[H+]
Status: approved, chemically balanced.
Gene Ontology function: GO:0009384 N-acylmannosamine kinase activity
Cross-references: EcoCyc NANK-RXN; MetaCyc NANK-RXN; Reactome R-HSA-4085028.4; KEGG R02705
Specific form of: an N-acyl-D-mannosamine + ATP = an N-acyl-D-mannosamine 6-phosphate + ADP + H(+) (RHEA:23832)

Enzymes curated in Swiss-Prot (6 proteins, 6 organisms):
- Escherichia coli (strain K12): nanK, N-acetylmannosamine kinase (P45425; physiological direction left-to-right; experimental; PMID:15157072, PMID:17979299)
- Mus musculus (Mouse): Nagk, N-acetyl-D-glucosamine kinase (Q9QZ08; physiological direction left-to-right; experimental; PMID:10824116)
- Bos taurus (Bovine): NAGK, N-acetyl-D-glucosamine kinase (Q3SZM9; physiological direction left-to-right; by similarity)
- Homo sapiens (Human): NAGK, N-acetyl-D-glucosamine kinase (Q9UJ70; physiological direction left-to-right; by similarity)
- Mesocricetus auratus (Golden hamster): NAGK, N-acetyl-D-glucosamine kinase (P86200; physiological direction left-to-right; by similarity)
- Rattus norvegicus (Rat): Nagk, N-acetyl-D-glucosamine kinase (P81799; physiological direction left-to-right; by similarity)

Literature: PMID:15157072
